Organism: Homo sapiens

Regulation collected from pathway and interaction resources:
- ARID3A (AT-rich interactive domain-containing protein 3A) acts on [this gene product] [SPIKE; PMID 12193717]
- Transcription factors without a cited paper, each regulates transcription of [this gene product]: ARID3A [TFe, DoRothEA confidence A]

Intercellular roles and location: cell surface, ecm, extracellular, plasma membrane, secreted

Target: IGHV1-69
Identifier: P01742
Protein name: Immunoglobulin heavy variable 1-69